Possible Homo sapiens genes, matched automatically to the figure's text: RASA1, NOS3, RHOD, ROCK2, ROCK1, SLC2A4RG

Caption: Rho protein cycle between an inactive GDP-bound and an active GTP-bound state. Inhibition of the mevalonate synthesis by statins prevents memrbane targeting of Rho and its subsequent activation of ROCK. The inhibition of the Rho/ROCK pathway may mediate some of the pleiotropic effects of statins on the vascular wall.
Paper: Pleiotropic effects of statins: basic research and clinical perspectives. Qian Zhou, et al. Circ J. ;74(5):818-826. PMC3807085, Figure 2
Pathway figure: Pleiotropic effects of statins: basic research and clinical perspectives
